Regulation of inflammatory response enabled by cishb Drer
GO-CAM causal activity model. Organism: Danio rerio.

Activities:
1. activity of cishb [mutant phenotype: DOI:10.1016/j.watbs.2022.100131]
   is causally upstream of or within regulation of inflammatory response [mutant phenotype: DOI:10.1016/j.watbs.2022.100131]

Gene products: cishb